MNXR105597: Amino Acid-Polyamine-Organocation (APC)

Reaction: L-asparagine (MNXM1107821) [side 1] + L-valine (MNXM199) [side 2] = L-asparagine (MNXM1107821) [side 2] + L-valine (MNXM199) [side 1]
Mass and charge balanced. Transport between compartments.
Compounds:
- L-asparagine (MNXM1107821; chebi:58048), C4H8N2O3, charge 0, SMILES NC(=O)C[C@H]([NH3+])C(=O)[O-]
- L-valine (MNXM199; chebi:57762), C5H11NO2, charge 0, SMILES CC(C)[C@H]([NH3+])C(=O)[O-]
EC numbers: 2.A.3.8.1

The same reaction in each source database:
- BiGG r1653 (Amino Acid-Polyamine-Organocation (APC)): L-Asparagine [cytosol] + L-Valine [extracellular] = L-Valine [cytosol] + L-Asparagine [extracellular]
- VMH r1653: L-asparagine [extracellular] + L-valine [cytosol] => L-asparagine [cytosol] + L-valine [extracellular]
